EC 3.8.1.3: haloacetate dehalogenase (BRENDA)
Reaction: Haloacetate + H2O = glycolate + halide
Class: Hydrolases > Acting on halide bonds > In carbon-halide compounds
Synonyms: Fac-DEX, FAc-Dex FA1, FAc-Dex H1, fluoroacetate dehalogenase, fluoroacetate-specific defluorinase, haloacid dehalogenase, magnesium-dependent acid phosphatase-1, MDP-1, monohaloacetate dehalogenase, monohaloacetate halidohydrolase, More, PH0459
MetaCyc pathways: 1,2-dichloroethane degradation; butachlor degradation; fluoroacetate degradation
KEGG pathways: Chloroalkane and chloroalkene degradation; Chlorocyclohexane and chlorobenzene degradation; Microbial metabolism in diverse environments

Protein:
- Moraxella sp., Pseudomonas sp., Agrobacterium sp., Alcaligenes sp., Arthrobacter sp., Azotobacter sp., Xanthobacter autotrophicus, Saccharomyces cerevisiae, Moraxella sp. B, Burkholderia sp., Rattus norvegicus, Delftia acidovorans, Delftia acidovorans B, Pseudomonas sp. CGMCC 3267-MW6, Synergistetes bacterium, Synergistetes bacterium MFA1, Burkholderia sp. MBA4, Rhodopseudomonas palustris [Kawasaki 1981a, Kawasaki 1981b, Kawasaki 1981c, Goldman 1966, Goldman 1965, Little 1969, Kawasaki 1992, Liu 1998, Kawasaki 1995, Diez 1995, Van den Berg 1997, Van der Ploeg 1995, Selengut 2001, Ichiyama 2004, Zhang 2004, Olaniran 2004, Tu 2006, Kurihara 2011, Lin 2011, Davis 2012, Su 2012, Miranda-Rojas 2015]
- mouse; Mus musculus [Soiefer 1984]
- strain OT3; Pyrococcus horikoshii, Pyrococcus horikoshii OT-3 [Arai 2006]
- fac-dex (Q1JU72); Burkholderia sp., Burkholderia sp. FA1 [Nakayama 2012, Li 2016]
- RPA1163 (Q6NAM1); Rhodopseudomonas palustris, Rhodopseudomonas palustris ATCC BAA-98 [Miranda-Rojas 2018, Li 2019]

Reaction and mechanism:
- haloacetate + H2O = glycolate + halide (As105 is a catalytic site residue functioning as a nucleophil attacking the alpha-carbon atom of the substrate to displace the fluorine atom, catalytic mechanism, possibly involving an imidate as intermediate); Moraxella sp. [Ichiyama 2004]
- haloacetate + H2O = glycolate + halide (besides residues Arg111, Arg114, His155, Trp156, and Tyr219, the important role of residues His109, Asp134, Lys181, and His280 during the defluorination process is highlighted); Burkholderia sp. FA1 [Li 2016]
- haloacetate + H2O = glycolate + halide (enzyme contains the conserved motif Asp-Xaa-Asp-Xaa-Thr, open reaction conformation); Saccharomyces cerevisiae [Selengut 2001]
- haloacetate + H2O = glycolate + halide (reaction mechanism of fluoroacetate dehalogenase, overview. Asp104 serves as nucleophile to attack the alpha-carbon atom of the substrate to displace the fluorine atom leading to the formation of an ester intermediate. The ester intermediate is subsequently hydrolyzed by a water molecule activated by His271, which yields glycosylate and regenerates the carboxylate group of Asp104. The catalytic triad is formed by Asp104-His271-Asp128); Burkholderia sp. [Kurihara 2011]
- haloacetate + H2O = glycolate + halide (reaction mechanism of fluoroacetate dehalogenase, overview. Asp105 serves as nucleophile to attack the alpha-carbon atom of the substrate to displace the fluorine atom leading to the formation of an ester intermediate. The ester intermediate is subsequently hydrolyzed by a water molecule activated by His272, which yields glycosylate and regenerates the carboxylate group of Asp105); Delftia acidovorans [Kurihara 2011]
- haloacetate + H2O = glycolate + halide (the fluoroacetate dehalogenase catalyzes fluoroacetate degradation through a two step process initiated by an SN2 reaction in which the aspartate residue performs a nucleophilic attack on the carbon bonded to the fluorine; the second step is hydrolysis that releases the product as glycolate, reaction activation and mechanism, overview. The activation of this catalytic step is associated to the interaction of the halogen with residues His155, Trp156, and Tyr219 (numbering according to PDB ID 3R3U from Rhodopseudomonas palustris), which may facilitate the Calpha-F bond dissociation); Rhodopseudomonas palustris [Miranda-Rojas 2015]
- haloacetate + H2O = glycolate + halide (the role of the enzyme machinery and particularly of the halogen pocket in the SN2 reaction is explored by using computational tools); Rhodopseudomonas palustris [Miranda-Rojas 2018]

Natural substrates and products:
- 2-chloropropionate + H2O -> 2-hydroxypropionate + chloride; Pseudomonas sp., Pseudomonas sp. CGMCC 3267-MW6 [Lin 2011]
- 3-chlorobutyrate + H2O -> 3-hydroxybutyrate + chloride; Pseudomonas sp., Pseudomonas sp. CGMCC 3267-MW6 [Lin 2011]
- 3-chloropropionate + H2O -> 3-hydroxypropionate + chloride; Pseudomonas sp., Pseudomonas sp. CGMCC 3267-MW6 [Lin 2011]
- chloroacetate + H2O -> glycolate + chloride; Pseudomonas sp., Pseudomonas sp. CGMCC 3267-MW6, Burkholderia sp. [Lin 2011, Nakayama 2012]
- fluoroacetate + H2O -> glycolate + fluoride; Burkholderia sp., Synergistetes bacterium, Synergistetes bacterium MFA1, Rhodopseudomonas palustris [Nakayama 2012, Davis 2012, Miranda-Rojas 2015]
- fluoroacetate + H2O -> glycolate + fluoride (critical enzyme in the detoxication of fluoroacetate); Rattus norvegicus [Tu 2006]
- haloacetate + H2O -> glycolate + halide; Burkholderia sp., Burkholderia sp. MBA4 [Su 2012]
- monobromoacetate + H2O => glycolate + HBr (H2); Pseudomonas sp., Moraxella sp. [Kawasaki 1981a]
- monochloroacetate + H2O -> glycolate + HCl; Pseudomonas sp., Arthrobacter sp., Alcaligenes sp., Agrobacterium sp., Azotobacter sp. [Diez 1995]
- monochloroacetate + H2O => glycolate + HCl (H1,H2); Pseudomonas sp., Moraxella sp. [Kawasaki 1981a]
- monofluoroacetate + H2O -> glycolate + HF; Pseudomonas sp., Mus musculus [Kawasaki 1981a, Soiefer 1984]
- monofluoroacetate + H2O -> glycolate + HF (H1); Moraxella sp. [Kawasaki 1992]
- monofluoroacetate + H2O => glycolate + HF; Pseudomonas sp. [Kawasaki 1981b, Goldman 1966]
- monofluoroacetate + H2O => glycolate + HF (H1); Moraxella sp. [Kawasaki 1981a]
- monoiodoacetate + H2O => glycolate + HI (H2); Pseudomonas sp., Moraxella sp. [Kawasaki 1981a]

Substrates and products:
- Asp104, Phe34, tyr148, Tyr147, Tyr212m and His271 make up the active site cavity. the reaction model is corresponding to the SN2 displacement, and the reaction model in gas is dynamically more favorable than that in solution; Burkholderia sp. [Zhang 2004]
- the domain proximal to the active site which is responsible for important specific interaction of low molecular weight substrates with the enzymes of the haloacid dehalogenase superfamily is missing in MDP-1, thus the enzyme is able to utilize also large substrates such as proteins; Saccharomyces cerevisiae [Selengut 2001]
- 2,3,3,3-tetrafluoropropionic acid + H2O -> ?; Rhodopseudomonas palustris, Rhodopseudomonas palustris ATCC BAA-98 [Li 2019]
- 2-fluoropropionic acid + H2O -> 2-hydroxypropionate + fluoride; Rhodopseudomonas palustris, Rhodopseudomonas palustris ATCC BAA-98 [Li 2019]
- chloroacetate + H2O -> glycolate + chloride; Moraxella sp., Moraxella sp. B [Ichiyama 2004]
- chloroacetate + H2O -> glycolate + chloride (substrate binding structure); Burkholderia sp. [Nakayama 2012]
- fluoroacetate + H2O -> glycolate + fluoride; Rattus norvegicus [Tu 2006]
- fluoroacetate + H2O -> glycolate + fluoride (substrate binding structure); Burkholderia sp. [Nakayama 2012]
- fluoroacetate + H2O -> glycolate + fluoride (very high dissociation energy of the carbon-fluorine bond); Moraxella sp., Moraxella sp. B [Ichiyama 2004]
- monochloroacetate + H2O -> glycolate + HCl; Pseudomonas sp., Xanthobacter autotrophicus, Burkholderia sp. [Goldman 1965, Van der Ploeg 1995, Olaniran 2004]
- tyrosine-phosphorylated proteins + H2O -> protein + phosphate; Saccharomyces cerevisiae [Selengut 2001]

Metals and ions:
- Mg2+ (dependent on); Saccharomyces cerevisiae [Selengut 2001]

Inhibitors (-):
- 1,2-epoxy-3-(p-nitrophenoxy)propane; Rattus norvegicus [Tu 2006]
- 1-chloro-2,3-dinitrobenzene; Rattus norvegicus [Tu 2006]
- AgCl2; Moraxella sp. [Kawasaki 1981a]
- aromatic acids; Pseudomonas sp. [Goldman 1965]
- chloride (strain AD29); Pseudomonas sp. [Diez 1995]
- fatty acids; Pseudomonas sp. [Goldman 1965]
- HgCl2; Moraxella sp., Burkholderia sp. [Kawasaki 1981a, Olaniran 2004]
- iodoacetamide; Burkholderia sp. [Olaniran 2004]
- N-ethylmaleimide; Moraxella sp., Pseudomonas sp. [Kawasaki 1981a, Little 1969]
- p-chloromercuribenzoate; Moraxella sp. [Kawasaki 1981a]
- p-chloromercuriphenylsulfonate; Moraxella sp., Pseudomonas sp. [Kawasaki 1981a, Little 1969]
- thiol reagents; Moraxella sp. [Kawasaki 1981a]

Ki:
- 17.6 mM for 1,2-epoxy-3-(p-nitrophenoxy)propane; Rattus norvegicus [Tu 2006]
- 5.61 mM for 1-chloro-2,3-dinitrobenzene; Rattus norvegicus [Tu 2006]

KM:
- 0.18 mM for Monochloroacetate; Azotobacter sp. [Diez 1995]
- 0.33 mM for Monochloroacetate; Agrobacterium sp. [Diez 1995]
- 0.7 mM for monofluoroacetate; Mus musculus [Soiefer 1984]
- 1.1 mM for monoiodoacetate; Pseudomonas sp., Moraxella sp. [Kawasaki 1981a]
- 2 mM for monofluoroacetate; Pseudomonas sp. [Kawasaki 1981b]
- 20 mM for Chloroacetate; Pseudomonas sp. [Goldman 1965]
- 3.8 mM for fluoroacetate (25°C); Rattus norvegicus [Tu 2006]
- 6.12 mM for 2-fluoropropionic acid (pH 7.4, 30°C); Rhodopseudomonas palustris [Li 2019]

kcat:
- 5.5 s-1 for 2-fluoropropionic acid (pH 7.4, 30°C); Rhodopseudomonas palustris [Li 2019]

Specific activity:
- 120 µmol/min/mg; Pseudomonas sp. [Little 1969]
- 38.4 µmol/min/mg (crystallized); Pseudomonas sp. [Kawasaki 1981b]

Function:
- density functional theory calculations of the SN2 initiation reaction modeled through the interaction between the substrate and the propionate anion as the nucleophile, the reaction energy is modulated by the degree of stabilization of the fluoride anion formed after the SN2 reaction. The activation of this catalytic step is associated to the interaction of the halogen with residues His155, Trp156, and Tyr219, which may facilitate the Calpha-F bond dissociation; Rhodopseudomonas palustris [Miranda-Rojas 2015]
- the active site is formed by Phe34, Asp104, Arg105, Arg108, Asp128, His271, and Phe272 of the core domain, as well as of Tyr147, His149, Trp150, and Tyr212 of the cap domain, structure analysis, overview; Burkholderia sp. [Kurihara 2011]
- the enzyme active site is composed of Asp104, Arg105, Arg108, His149, Trp150, Tyr212, and His271, environments of the tryptophan residues are different between the fluoroacetate and chloroacetate-bound enzymes, active site docking simulations and QM/MM optimizations, QM/MM calculations for the defluorination of fluoroacetate, overview; Burkholderia sp. [Nakayama 2012]
- physiological function (fluoroacetate dehalogenase catalyzes degradation of the environmentally toxic fluoroacetate through a two step process initiated by an SN2 reaction in which the aspartate residue performs a nucleophilic attack on the carbon bonded to the fluorine, the second step is hydrolysis that releases the product as glycolate); Rhodopseudomonas palustris [Miranda-Rojas 2015]
- physiological function (the degradation of haloacid is mediated by the production of the inducible dehalogenase. Presence of distinct inducible acetate- and monochloroacetate-transport system in MBA4. Determination of relative acetate- and monochloroacetate-uptake activities of MBA4 grown in various substrates and inhibition of acetate- and monochloroacetate-uptake by other solutes, overview); Burkholderia sp. [Su 2012]

Expression:
- up-regulated (haloacids monochloroacetate and monobromoacetate induces the haloacetate dehalogenase); Burkholderia sp. [Su 2012]

Localisation:
- cytoplasm; Mus musculus [Soiefer 1984]
- cytosol; Rattus norvegicus [Tu 2006]

Source tissue:
- in Burkholderia species MBA4 haloacetate is utilized as a carbon and energy source for growth; Burkholderia sp. [Su 2012]
- cell culture (growth with inducing substrates 3-chlorobutyric sodium, and 3-hydroxybutyric sodium, 3-chlorobutyrate, and 3-hydroxybutyrate); Pseudomonas sp. [Lin 2011]
- liver; Mus musculus [Soiefer 1984]

Variants:
- D104A (site-directed mutagenesis); Burkholderia sp. [Nakayama 2012]
- D105N (site-directed mutagenesis, catalytic site mutant, shows reduced activity, but reactivation occurs due to hydrolytic deamination of the mutant Asn105 to the wild-type Asp105, reactivation in a time- and temperature-dependent manner); Moraxella sp. [Ichiyama 2004]
- D10E (site-directed mutagenesis, inactive catalytic site residue mutant); Saccharomyces cerevisiae [Selengut 2001]
- D10N (site-directed mutagenesis, inactive catalytic site residue mutant); Saccharomyces cerevisiae [Selengut 2001]
- D121N (site-directed mutagenesis, catalytic site residue mutant, 0.4% activity compared to the wild-type enzyme); Saccharomyces cerevisiae [Selengut 2001]
- D122N (site-directed mutagenesis, catalytic site residue mutant, 0.1% activity compared to the wild-type enzyme); Saccharomyces cerevisiae [Selengut 2001]
- D12N (site-directed mutagenesis, catalytic site residue mutant, 8% activity compared to the wild-type enzyme); Saccharomyces cerevisiae [Selengut 2001]
- H272N mutant, no activity, substrate blocks binding pocket; Moraxella sp. [Liu 1998]
- K99R (site-directed mutagenesis, catalytic site residue mutant, 1.4% activity compared to the wild-type enzyme); Saccharomyces cerevisiae [Selengut 2001]
- N126D (site-directed mutagenesis, 52% activity compared to the wild-type enzyme); Saccharomyces cerevisiae [Selengut 2001]
- S68A (site-directed mutagenesis, catalytic site residue mutant, 0.1% activity compared to the wild-type enzyme); Saccharomyces cerevisiae [Selengut 2001]
- W150F (site-directed mutagenesis); Burkholderia sp. [Nakayama 2012]
- Y219F (the mutation impairs the ability of the catalytic site to aid in the proper accommodation of the forming products of the reaction); Rhodopseudomonas palustris [Miranda-Rojas 2018]

Subunits:
- the domain proximal to the active site which is responsible for important specific interaction of low molecular weight substrates with the enzymes of the haloacid dehalogenase superfamily is missing in MDP-1, comparison of domain structures within the enzyme family; Saccharomyces cerevisiae [Selengut 2001]
- dimer; Pseudomonas sp. [Kawasaki 1981a]
- dimer (2 * 26000-27000); Moraxella sp. [Kawasaki 1981a]
- dimer (2 * 27000, H2, SDS-PAGE); Mus musculus [Soiefer 1984]
- dimer (2 * 33000, SDS-PAGE); Pseudomonas sp. [Kawasaki 1981b]
- dimer 2 * 33258, H1; Moraxella sp. [Liu 1998]

Molecular weight:
- 27000 Da (2 * 27000, H2, SDS-PAGE); Mus musculus [Soiefer 1984]
- 33000 Da (2 * 33000, SDS-PAGE); Pseudomonas sp. [Kawasaki 1981b]
- 33258 2 * 33258, H1; Moraxella sp. [Liu 1998]
- 41000 Da (mouse); Mus musculus [Soiefer 1984]
- 42000 Da (gel filtration); Pseudomonas sp. [Kawasaki 1981b]
- 43000 Da (gel filtration); Moraxella sp. [Kawasaki 1981a]
- 67000 gel filtration; Moraxella sp. [Liu 1998]
- 67000 H1 recombinant in E. coli; Moraxella sp. [Liu 1998]

pH optimum:
- 10 (assay at); Pseudomonas sp. [Lin 2011]
- 5.5 (assay at); Saccharomyces cerevisiae [Selengut 2001]
- 7.4 (assay at); Rhodopseudomonas palustris [Li 2019]
- 9; Pseudomonas sp., Burkholderia sp. [Kawasaki 1981b, Olaniran 2004]
- 9.3; Pseudomonas sp. [Goldman 1965]
- 9.5; Pseudomonas sp., Moraxella sp. [Kawasaki 1981a, Little 1969]
- 9.5 (assay at); Moraxella sp. [Ichiyama 2004]

pH range:
- 7-10; Pseudomonas sp. [Little 1969]
- 7.5-10 (pH 7.5: about 30% of maximal activity, pH 10.0: about 80% of maximal activity); Burkholderia sp. [Olaniran 2004]
- 8-10 (activity below 50% above pH 10 and below pH 7,5); Pseudomonas sp., Arthrobacter sp., Alcaligenes sp., Agrobacterium sp., Azotobacter sp. [Diez 1995]
- 8-11; Moraxella sp. [Kawasaki 1981a]

Temperature optimum:
- 30 °C (assay at); Moraxella sp., Pseudomonas sp., Rhodopseudomonas palustris [Ichiyama 2004, Lin 2011, Li 2019]
- 37 °C (assay at); Saccharomyces cerevisiae [Selengut 2001]
- 50 recombinant in E.coli; Moraxella sp. [Liu 1998]
- 50 °C; Pseudomonas sp., Moraxella sp. [Kawasaki 1981a, Kawasaki 1981b]

Temperature range:
- 20-30 °C; Azotobacter sp. [Diez 1995]
- 20-30 °C (strain RC27); Pseudomonas sp. [Diez 1995]
- 30-50 °C; Pseudomonas sp., Arthrobacter sp., Agrobacterium sp. [Diez 1995]
- 30-60 °C; Pseudomonas sp., Moraxella sp. [Kawasaki 1981a]
- 30-60 °C (strain RC3); Pseudomonas sp. [Diez 1995]

pH stability:
- 5 10; Moraxella sp. [Liu 1998]
- 5-10; Moraxella sp. [Kawasaki 1981a]
- 6-10; Pseudomonas sp., Arthrobacter sp., Azotobacter sp. [Diez 1995]
- 7-9.5; Alcaligenes sp., Agrobacterium sp. [Diez 1995]
- 7-9.5 (strain RC27); Pseudomonas sp. [Diez 1995]

Thermal stability:
- 20-60 °C; Pseudomonas sp. [Kawasaki 1981a]
- 20-60 °C (50% activity lost after 30 min at 50°C); Arthrobacter sp. [Diez 1995]
- 20-60 °C (80% activity after 30 min at 60°C); Pseudomonas sp. [Diez 1995]
- 20-60 °C (rapid denaturation over 70°C); Moraxella sp. [Kawasaki 1981a]

Crystal structure:
- microbatch crystallization, 2.0 A crystal structure; Pyrococcus horikoshii [Arai 2006]
- mutant D104A in compex with fluoroacetate, X-ray diffraction structure determination and analysis at 1.2 A resolution; Burkholderia sp. [Nakayama 2012]

Cloning:
- expression in Escherichia coli BL21 (DE3); Rhodopseudomonas palustris [Li 2019]
- expression in Escherichia coli BL21(DE3) of wild-type and mutant enzymes fused to the calmodulin binding peptide CBP from mouse or to CBP and FLAG from yeast; Saccharomyces cerevisiae [Selengut 2001]
- expression in Escherichia coli, H1, H2; Moraxella sp. [Kawasaki 1992, Kawasaki 1995]
- expression in Pseudomonas spp., H1, H2; Moraxella sp. [Kawasaki 1995]
- expression in yeast, H1; Moraxella sp. [Van den Berg 1997]
- expression of wild-type and mutant enzymes in Escherichia coli; Moraxella sp. [Ichiyama 2004]
- mutant expression in Escherichia coli, H1; Moraxella sp. [Liu 1998]

Purification:
- H1; Pseudomonas sp., Mus musculus [Kawasaki 1981b, Soiefer 1984]
- H2; Moraxella sp. [Kawasaki 1981a]
- recombinant wild-type and mutant enzymes from Escherichia coli; Moraxella sp. [Ichiyama 2004]
- recombinant wild-type and mutant fusion proteins from Escherichia coli, the tags are removed; Saccharomyces cerevisiae [Selengut 2001]

Application:
- agriculture detoxification of poisonous plants for animal food; Moraxella sp. [Liu 1998]
- analysis selection marker on cloning vectors; Moraxella sp. [Van den Berg 1997]
- biotechnology (since heat-stable dehalogenases can be used for detoxification of halogenated aliphatic compounds, PH0459 is a useful target for biotechnological research); Pyrococcus horikoshii [Arai 2006]
- degradation (the enzyme has a great potential in lowing its energy barrier toward efluorination of per- or polyfluoropropionic acids. Future in silico and in vitro efforts focusing on the directed mutations and enzyme engineering are required to enable its efficient degradation toward perfluorocarboxylic acids); Rhodopseudomonas palustris [Li 2019]
- environmental protection (the enzyme has a great potential in lowing its energy barrier toward efluorination of per- or polyfluoropropionic acids. Future in silico and in vitro efforts focusing on the directed mutations and enzyme engineering are required to enable its efficient degradation toward perfluorocarboxylic acids); Rhodopseudomonas palustris [Li 2019]

Names used:
- the enzyme belongs to the haloacid dehalogenase HAD superfamily of enzymes; Saccharomyces cerevisiae [Selengut 2001]
- Fac-DEX; Moraxella sp. [Ichiyama 2004]
- FAc-Dex FA1; Burkholderia sp. [Kurihara 2011]
- FAc-Dex H1; Delftia acidovorans [Kurihara 2011]
- FAcD; Burkholderia sp. FA1, Rhodopseudomonas palustris [Li 2016, Li 2019]
- fluoroacetate dehalogenase; Moraxella sp., Delftia acidovorans, Burkholderia sp., Synergistetes bacterium, Rhodopseudomonas palustris, Burkholderia sp. FA1 [Ichiyama 2004, Kurihara 2011, Nakayama 2012, Davis 2012, Miranda-Rojas 2015, Li 2016, Miranda-Rojas 2018, Li 2019]
- fluoroacetate-specific defluorinase; Rattus norvegicus [Tu 2006]
- haloacid dehalogenase [Van der Ploeg 1995]
- magnesium-dependent acid phosphatase-1; Saccharomyces cerevisiae [Selengut 2001]
- MDP-1; Saccharomyces cerevisiae [Selengut 2001]
- monohaloacetate dehalogenase; Moraxella sp. [Kawasaki 1981a, Kawasaki 1981b, Kawasaki 1981c]
- PH0459; Pyrococcus horikoshii [Arai 2006]

Temperature Stability [°C]:
- 20 60 70% of initial activity lost after 30 min at 50°C; Moraxella sp. [Liu 1998]

References:
[Kawasaki 1981a] Kawasaki, H.; Tone, N.; Tonomura, K. Purification and properties of haloacetate halidohydrolase specified by plasmid from Moraxella sp. strain B (1981), Agric. Biol. Chem., 45, 35-42.
[Kawasaki 1981b] Kawasaki, H.; Miyoshi, K.; Tonomura, K. Purification, crystallization and properties of haloacetate halidohydrolase from Pseudomonas species (1981), Agric. Biol. Chem., 45, 543-544.
[Kawasaki 1981c] Kawasaki, H.; Tone, N.; Tonomura, K. Plasmid-determined dehalogenation of haloacetates in Moraxella species (1981), Agric. Biol. Chem., 45, 29-34.
[Soiefer 1984] Soiefer, A.I.; Kostyniak, P.J. Purification of a fluoroacetate-specific defluorinase from mouse liver cytosol (1984), J. Biol. Chem., 259, 10787-10792.
[Goldman 1966] Goldman, P.; Milne, G.W.A. Carbon-fluorine bond cleavage. II. studies on the mechanism of the defluorination of fluoroacetate (1966), J. Biol. Chem., 241, 5557-5559.
[Goldman 1965] Goldman, P. The enzymatic cleavage of the carbon-fluorine bond in fluoroacetate (1965), J. Biol. Chem., 240, 3434-3438.
[Little 1969] Little, M.; Williams, P.A. The specificity of purified porcine pancreatic elastase (1969), Biochem. J., 114, 11-12.
[Kawasaki 1992] Kawasaki, H.; Tsuda, K.; Matsushita, I.; Tonomura, K. Lack of homology between two haloacetate dehalogenase genes encoded on a plasmid from Moraxella sp. strain B (1992), J. Gen. Microbiol., 138, 1317-1323.
[Liu 1998] Liu, J.Q.; Kurihara, T.; Ichiyama, S.; Miyagi, M.; Tsunasawa, S.; Kawasaki, H.; Soda, K.; Esaki, N. Reaction mechanism of fluoroacetate dehalogenase from Moraxella sp. B (1998), J. Biol. Chem., 47, 30897-30902.
[Kawasaki 1995] Kawasaki, H.; Kuriyama, H.; Tonomura, K. Use of haloacetate dehalogenase genes as selection markers for Escherichia coli and Pseudomonas vectors (1995), Biodegradation, 6, 213-216.
[Diez 1995] Diez, A.; Alvarez, M.J.; Prieto, M.J.; Bautista, J.M.; Garrido-Pertierra, A. Monochloroacetate dehalogenase activities of bacterial strains isolated from soil (1995), Can. J. Microbiol., 41, 730-739.
[Van den Berg 1997] Van den Berg, M.A.; Steensma, H.Y. Expression cassettes for formaldehyde and fluoroacetate resistance, two dominant markers in Saccharomyces cerevisiae (1997), Yeast, 13, 551-559.
[Van der Ploeg 1995] Van der Ploeg, J.; Willemsen, M.; Van Hall, G.; Janssen, D.B. Adaptation of Xanthobacter autotrophicus GJ10 to bromoacetate due to activation and mobilization of the haloacetate dehalogenase gene by insertion element IS1247 (1995), J. Bacteriol., 5, 1348-1356.
[Selengut 2001] Selengut, J.D. MDP-1 is a new and distinct member of the haloacid dehalogenase family of aspartate-dependent phosphohydrolases (2001), Biochemistry, 40, 12704-12711.
[Ichiyama 2004] Ichiyama, S.; Kurihara, T.; Kogure, Y.; Tsunasawa, S.; Kawasaki, H.; Esaki, N. Reactivity of asparagine residue at the active site of the D105N mutant of fluoroacetate dehalogenase from Moraxella sp. B (2004), Biochim. Biophys. Acta, 1698, 27-36.
[Zhang 2004] Zhang, Y.; Li, Z.S.; Wu, J.Y.; Sun, M.; Zheng, Q.C.; Sun, C.C. Homology modeling and S(N)2 displacement reaction of fluoroacetate dehalogenase from Burkholderia sp. FA1 (2004), Biochem. Biophys. Res. Commun., 325, 414-420.
[Olaniran 2004] Olaniran, A.O.; Pillay, D.; Pillay, B. Haloalkane and haloacid dehalogenase from aerobic bacterial isolates indigenous to contaminated sites in Africa demonstrate diverse substrate specificities (2004), Chemosphere, 55, 27-33.
[Tu 2006] Tu, L.Q.; Wright, P.F.; Rix, C.J.; Ahokas, J.T. Is fluoroacetate-specific defluorinase a glutathione S-transferase? (2006), Comp. Biochem. Physiol. C, 143C, 59-66.
[Arai 2006] Arai, R.; Kukimoto-Niino, M.; Kuroishi, C.; Bessho, Y.; Shirouzu, M.; Yokoyama, S. Crystal structure of the probable haloacid dehalogenase PH0459 from Pyrococcus horikoshii OT3 (2006), Protein Sci., 15, 373-377.
[Kurihara 2011] Kurihara, T. A mechanistic analysis of enzymatic degradation of organohalogen compounds (2011), Biosci. Biotechnol. Biochem., 75, 189-198.
[Lin 2011] Lin, C.; Yang, L.; Xu, G.; Wu, J. Enhancement of haloacetate dehalogenase production by strain mutation and condition optimization (2011), Biotechnol. Bioprocess Eng., 16, 923-929.
[Nakayama 2012] Nakayama, T.; Kamachi, T.; Jitsumori, K.; Omi, R.; Hirotsu, K.; Esaki, N.; Kurihara, T.; Yoshizawa, K. Substrate specificity of fluoroacetate dehalogenase: an insight from crystallographic analysis, fluorescence spectroscopy, and theoretical computations (2012), Chemistry, 18, 8392-8402.
[Davis 2012] Davis, C.; Webb, R.; Sly, L.; Denman, S.; Mcsweeney, C. Isolation and survey of novel fluoroacetate-degrading bacteria belonging to the phylum synergistetes (2012), FEMS Microbiol. Ecol., 80, 671-684.
[Su 2012] Su, X.; Kong, K.F.; Tsang, J.S. Transports of acetate and haloacetate in Burkholderia species MBA4 are operated by distinct systems (2012), BMC Microbiol., 12, 267.
[Miranda-Rojas 2015] Miranda-Rojas, S.; Toro-Labbe, A. Mechanistic insights into the dehalogenation reaction of fluoroacetate/fluoroacetic acid (2015), J. Chem. Phys., 142, 194301.
[Li 2016] Li, Y.; Zhang, R.; Du, L.; Zhang, Q.; Wang, W. Catalytic mechanism of C-F bond cleavage insights from QM/MM analysis of fluoroacetate dehalogenase (2016), Catal. Sci. Technol., 6, 73-80 .
[Miranda-Rojas 2018] Miranda-Rojas, S.; Fernandez, I.; Kästner, J.; Toro-Labbe, A.; Mendizabal, F. Unraveling the nature of the catalytic power of fluoroacetate dehalogenase (2018), ChemCatChem, 10, 1052-1063 .
[Li 2019] Li, Y.; Yue, Y.; Zhang, H.; Yang, Z.; Wang, H.; Tian, S.; Wang, J.B.; Zhang, Q.; Wang, W. Harnessing fluoroacetate dehalogenase for defluorination of fluorocarboxylic acids in silico and in vitro approach (2019), Environ. Int., 131, 104999 .